Organism: Homo sapiens
Category: Metabolite Pathway / Disease

## Summary
Adrenal hyperplasia type 5 (AH5) also known as Congenital Adrenal Hyperplasia Due to 17 alpha-Hydroxylase Deficiency is a rare inborn error of metabolism (IEM) and autosomal recessive disorder of cortisol and sex steroids synthesis caused by a defect in the CYP17A1 gene which codes for Steroid 17-alpha-hydroxylase/17,20 lyase. These 2 enzymes catalyze pregnenolone and progesterone to their 17-hydroxy forms in steroidogenesis and mediate three key transformations in cortisol and sex steroid synthesis. This disorder is characterized by a decrease in both cortisol and sex steroids and increase in mineralocorticoids. Symptoms of the disorder include mild hypocortisolism, ambiguous genitalia in genetic males or failure of the ovaries to function at puberty in genetic females, and hypertension. Treatments for Hypertension and mineralocorticoid excess is done with glucocorticoid replacement. Genetically female patients need female hormone replacement to induce puberty and regulate menses. Surgery may be needed for males with ambiguous genitalia. Testosterone must be replaced for genetically males (XY) to induce puberty and continued throughout adult life. It is estimated that Adrenal hyperplasia type 5 affects 1 in 1 million individuals worldwide.

## Proteins
Aldo-keto reductase family 1 member C4 (AKR1C4, P17516); 3-oxo-5-beta-steroid 4-dehydrogenase (AKR1D1, P51857); Cytochrome P450 11B2, mitochondrial (CYP11B2, P19099)

## References
PMID 8989231, PMID 4288776, PMID 9326943, PMID 30104848, PMID 3061784, PMID 13092959, PMID 23770321, PMID 1654556, PMID 1944596, PMID 29162485, PMID 9226548, PMID 6282849, PMID 8274401, PMID 7650035, PMID 7626489, PMID 20522910, PMID 18407998, PMID 18848863, PMID 1594605, PMID 1346492

Pathway: Adrenal Hyperplasia Type 5 or Congenital Adrenal Hyperplasia Due to 17 alpha-Hydroxylase Deficiency (SMP0125799)